Glycine biosynthesis in Shigella flexneri serotype 5b (strain 8401)

Class: Amino-acid biosynthesis

Sub-pathway: glycine from L-serine
Step 1 of 1: Serine hydroxymethyltransferase, gene glyA (SFV_2599), UniProt Q0T1W9, EC 2.1.2.1
  (6R)-5,10-methylene-5,6,7,8-tetrahydrofolate + glycine + H2O = (6S)-5,6,7,8-tetrahydrofolate + L-serine [RHEA:15481]
  Cofactors: pyridoxal 5'-phosphate
  Location: Cytoplasm
  Function: Catalyzes the reversible interconversion of serine and glycine with tetrahydrofolate (THF) serving as the one-carbon carrier. This reaction serves as the major source of one-carbon groups required for the biosynthesis of purines, thymidylate, methionine, and other important biomolecules. Also exhibits THF-independent aldolase activity toward beta-hydroxyamino acids, producing glycine and aldehydes, via a retro-aldol mechanism.
  Evidence for the pathway: by sequence model
